UBA52 (Homo sapiens): relations recorded in PhosphoSitePlus

UBA52 has its phosphorylation controlled by PINK1 [PMID 19651622, 22617229, 23186163, 23684622, 23737553, 24660806 and 30 more].